# Diclobutrazol
KEGG compound C11235

Properties
* Formula: C15H19Cl2N3O
* Exact mass: 327.0905
* Mol weight: 328.2369

Classification
* Pesticides > Obsolete pesticides > Fungicides > Conazole fungicides

Cross-references
* CAS: 75736-33-3
* PubChem: 13414
* ChEBI: 4506
* NIKKAJI: J286.770B
